5-hydroxyvalproate
Homo sapiens, Comparative Toxicogenomics Database, MeSH C091208

Interactions in context:
- CYP2A6 protein results in increased chemical synthesis of 5-hydroxyvalproate (PMID 16945988)
- CYP2B6 protein results in increased chemical synthesis of 5-hydroxyvalproate (PMID 16945988)
- CYP2C9 protein results in increased chemical synthesis of 5-hydroxyvalproate (PMID 16945988)
